Clk1 (MGI:MGI:107403)
Organism: Mus musculus
Type: Gene Ontology causal activity model

Annotated activities:
- Clk1 acts causally upstream of or within peptidyl-serine phosphorylation [direct assay: PMID 1986248]
- Clk1 acts causally upstream of or within peptidyl-tyrosine phosphorylation [direct assay: PMID 1986248]
- Clk1 acts causally upstream of or within peptidyl-threonine phosphorylation [direct assay: MGI:MGI:79278]
- Clk1 acts causally upstream of or within protein autophosphorylation [direct assay: PMID 1825055]
- Clk1 has protein serine/threonine kinase activity [direct assay: PMID 1825055]
- Clk1 has protein tyrosine kinase activity [direct assay: PMID 1825055]
Other statements:
- Clk1 (located in nucleus) [direct assay: PMID 9307018]